Kinetic measurements of one enzymatic reaction
Aspergillus fumigatus: 4-dimethylallyltryptophan synthase (EC 2.5.1.34), dmaW (Q50EL0). Source: Overproduction, purification and characterization of FgaPT2, a dimethylallyltryptophan synthase from Aspergillus fumigatus (PMID 15870460).
  forward direction; activated by Ca2+; rate law Michaelis-Menten; recombinant; pH 7.5, 30 °C; concentration(Dimethylallyl diphosphate) 0.001 M, concentration(unknown compound) 0.001 to 0.01 mg/ml, Km(L-Tryptophan) 8e-06 M, kcat 0.37 s^-1, Vmax 3.3e-06 mol s^-1 g^-1, concentration(Ca2+) 0.005 M, concentration(L-Tryptophan) 0 to 0.001 M
  forward direction; activated by Ca2+; rate law Michaelis-Menten; recombinant; pH 7.5, 30 °C; kcat 0.37 s^-1, concentration(Ca2+) 0.005 M, Km(Dimethylallyl diphosphate) 4e-06 M, concentration(L-Tryptophan) 0.001 M, concentration(Dimethylallyl diphosphate) 0 to 0.001 M, Vmax 3.3e-06 mol s^-1 g^-1, concentration(unknown compound) 0.001 to 0.01 mg/ml
Claviceps fusiformis: 4-dimethylallyltryptophan synthase (EC 2.5.1.34), dmaW (Q12594). Source: Crystallization and partial characterization of dimethylallyl pyrophosphate: L-tryptophan dimethylallyltransferase from Claviceps sp. SD58 (PMID 7287742).
  forward direction; tissue mycelium; rate law Hill Cooperativity; pH 7.5, 30 °C; Hill coefficient(Dimethylallyl diphosphate) 0.37, concentration(Dimethylallyl diphosphate) 2e-05 to 0.001 M, concentration(L-Tryptophan) 2e-05 to 0.001 M, Vmax 5.833e-06 mol s^-1 g^-1, S_half(Dimethylallyl diphosphate) 0.000316 M
  forward direction; tissue mycelium; rate law Hill Cooperativity; pH 7.5, 30 °C; Hill coefficient(L-Tryptophan) 0.75, concentration(L-Tryptophan) 2e-05 to 0.001 M, S_half(L-Tryptophan) 0.0002 M, Vmax 5.833e-06 mol s^-1 g^-1, concentration(Dimethylallyl diphosphate) 2e-05 to 0.001 M
  forward direction; tissue mycelium; activated by Ca2+; rate law Michaelis-Menten; pH 7.5, 30 °C; concentration(Dimethylallyl diphosphate) 2e-05 to 0.001 M, concentration(L-Tryptophan) 2e-05 to 0.001 M, Vmax 5.267e-06 ± 1.917e-06 mol s^-1 g^-1, concentration(Ca2+) 0.02 M, Km(Dimethylallyl diphosphate) 7.2e-06 M
  forward direction; tissue mycelium; activated by Ca2+; rate law Michaelis-Menten; pH 7.5, 30 °C; Km(L-Tryptophan) 9.9e-06 M, concentration(L-Tryptophan) 2e-05 to 0.001 M, concentration(Ca2+) 0.02 M, concentration(Dimethylallyl diphosphate) 2e-05 to 0.001 M, Vmax 5.267e-06 ± 1.917e-06 mol s^-1 g^-1
  forward direction; tissue mycelium; activated by Ca2+; rate law Hill Cooperativity; pH 7.5, 30 °C; S_half(Ca2+) 0.0045 M, concentration(Dimethylallyl diphosphate) 0.001 M, concentration(L-Tryptophan) 0.001 M, Hill coefficient(Ca2+) 2.8, concentration(Ca2+) 0.0001 to 0.03 M
Claviceps purpurea: 4-dimethylallyltryptophan synthase (EC 2.5.1.34), dmaW (Q12594). Source: Purification and characterization of dimethylallyl tryptophan synthase from Claviceps purpurea (PMID 1605639).
  forward direction; tissue mycelium; rate law Michaelis-Menten; pH 7.8, 30 °C; concentration(L-Tryptophan) 0.0005 M, Vmax 3.667e-06 ± 3.333e-07 mol s^-1 g^-1, Km(Dimethylallyl diphosphate) 1.4e-05 ± 3e-06 M, concentration(Dimethylallyl diphosphate) 0 to 2e-05 M
  forward direction; tissue mycelium; rate law Michaelis-Menten; pH 7.8, 30 °C; Km(L-Tryptophan) 4e-05 ± 6e-06 M, Vmax 3.667e-06 ± 3.333e-07 mol s^-1 g^-1, concentration(Dimethylallyl diphosphate) 0.0005 M, concentration(L-Tryptophan) 0 to 0.0001 M
  forward direction; tissue mycelium; activated by Ca2+; rate law Michaelis-Menten; pH 7.8, 30 °C; concentration(L-Tryptophan) 0.0005 M, concentration(Ca2+) 0.004 M, Vmax 8.333e-06 ± 5e-07 mol s^-1 g^-1, Km(Dimethylallyl diphosphate) 8e-06 ± 3e-06 M, concentration(Dimethylallyl diphosphate) 0 to 2e-05 M
  forward direction; tissue mycelium; activated by Ca2+; rate law Michaelis-Menten; pH 7.8, 30 °C; concentration(Ca2+) 0.004 M, Vmax 8.333e-06 ± 5e-07 mol s^-1 g^-1, concentration(Dimethylallyl diphosphate) 0.0005 M, Km(L-Tryptophan) 1.7e-05 ± 2e-06 M, concentration(L-Tryptophan) 0 to 0.0001 M
  forward direction; tissue mycelium; activated by Mg2+; rate law Michaelis-Menten; pH 7.8, 30 °C; Vmax 7.667e-06 ± 5e-07 mol s^-1 g^-1, concentration(L-Tryptophan) 0.0005 M, concentration(Dimethylallyl diphosphate) 0 to 2e-05 M, Km(Dimethylallyl diphosphate) 8e-06 ± 1e-06 M, concentration(Mg2+) 0.004 M
  forward direction; tissue mycelium; activated by Mg2+; rate law Michaelis-Menten; pH 7.8, 30 °C; Vmax 7.667e-06 ± 5e-07 mol s^-1 g^-1, concentration(Dimethylallyl diphosphate) 0.0005 M, Km(L-Tryptophan) 1.2e-05 ± 2e-06 M, concentration(L-Tryptophan) 0 to 0.0001 M, concentration(Mg2+) 0.004 M

Reaction: L-Tryptophan + Dimethylallyl diphosphate <-> Diphosphate + 4-(3-Methylbut-2-enyl)-L-tryptophan (SABIO-RK)
Pathways: Biosynthesis of secondary metabolites; Indole alkaloid biosynthesis
KEGG Reaction: R01657
MetaNetX Reaction: MNXR147389
Rhea Reaction: 14175
MetaCyc Reaction: TRYPTOPHAN-DIMETHYLALLYLTRANSFERASE-RXN